Embryonic neurocranium morphogenesis enabled by alx1 and alx3 Drer
Organism: Danio rerio
Type: Gene Ontology causal activity model

Activities:
1. activity of alx1 [PMID 35142342]
   is causally upstream of or within camera-type eye morphogenesis [PMID 35142342]
2. activity of alx1 [PMID 35142342]
   is causally upstream of or within embryonic neurocranium morphogenesis [PMID 35142342]
3. activity of alx3 [PMID 35142342]
   is causally upstream of or within camera-type eye morphogenesis [PMID 35142342]
4. activity of alx3 [PMID 35142342]
   is causally upstream of or within embryonic neurocranium morphogenesis [PMID 35142342]
5. activity of alx1 [PMID 35142342]
   is causally upstream of or within neural crest cell migration [PMID 35142342]
6. activity of alx3 [PMID 35142342]
   is causally upstream of or within neural crest cell migration [PMID 35142342]
Other statements:
- alx1
- camera-type eye morphogenesis
- embryonic neurocranium morphogenesis
- molecular_function

Gene products: alx1, alx3